Regulon: BglR2 regulon
Organism: Listeria monocytogenes EGD-e
Source: RegPrecise 3
Regulator type: Transcription factor
Regulation mode: repressor
Size: 4 genes in 4 operons
Method: comparative genomics reconstruction; positions are relative to the first gene's start codon
Biological process: Beta-glucosides utilization
Effector: Beta-glucoside-6-phosphate
Regulator family: LacI
Regulator locus tag: lmo0535
Regulog: BglR2 - Listeriaceae

Regulated operons:
- bglH1. Site: CTATGTAATGCATTACATAT at -67 (score 6.6). Genes: bglH1 (lmo0018): Aryl-phospho-beta-D-glucosidase (EC 3.2.1.86).
- licH. Site: ACCTGTAATGCATTACATGA at -77 (score 6.8). Genes: licH (lmo0536): 6-phospho-beta-glucosidase (EC 3.2.1.86).
- bglR2. Site: TCATGTAATGCATTACAGGT at -114 (score 6.8). Genes: bglR2 (lmo0535): Transcriptional regulator for beta-glucoside utilization, LacI family.
- bglH2. Site: ACCTGTAATGCATTACACAA at -66 (score 6.5). Genes: bglH2 (lmo0261): Aryl-phospho-beta-D-glucosidase (EC 3.2.1.86).
